Organism: Homo sapiens
Source: CORUM
Cell line: in vitro
Purification: gst pull down
Reference: PMID 15769988

Subunits (2):
- NR3C1 (nuclear receptor subfamily 3 group C member 1): Glucocorticoid receptor
- NCOA2 (nuclear receptor coactivator 2): Nuclear receptor coactivator 2

Complex: NCOA2-NR3C1 complex
NCOA2 (GRIP1) is known as glucocorticoid receptor (GR) coactivator; at certain glucocorticoid response elements (GREs), however, GRIP1 acts as a GR corepressor.
Synonyms: GRIP1-GR complex
Functions: nucleus; regulation of DNA-templated transcription; cellular response to glucocorticoid stimulus
Drugs: Using luciferase reporter gene experiments in U2OS.G cells, it was shown that dexamethasone increases or decreases the transcription activity of the NCOA2-NR3C1 complex, depending on the target gene (PMID: 12481024).
